A KEGG ortholog group

Pathways
SNARE interactions in vesicular transport (map04130)
Synaptic vesicle cycle (map04721)
Insulin secretion (map04911)
Huntington disease (map05016)
Pathways of neurodegeneration - multiple diseases (map05022)
Amphetamine addiction (map05031)

Diseases
Williams-Beuren syndrome (H01439)

Functional classification
KEGG Orthology (KO) > Brite Hierarchies > Protein families: genetic information processing > Membrane trafficking
Membrane trafficking > SNARE > Syntaxin (Qa) > Stx-PM

Name of this ortholog: syntaxin 1A
KEGG ortholog K04560
Symbol: STX1A

Genes in model organisms
Homo sapiens (human): STX1A
Mus musculus (house mouse): Stx1a
Drosophila melanogaster (fruit fly): Syx1A
Caenorhabditis elegans (nematode): unc-64
Rattus norvegicus (rat): Stx1a
Danio rerio (zebrafish): stx1a

References
Zhang R et al. Cloning and sequence analysis of a cDNA encoding human syntaxin 1A, a polypeptide essential for exocytosis. Gene 159:293-4 (1995) PMID:7622072
